Type: complex
Organism: Homo sapiens

Curated causal relations that act on it:
- DNMT1 (DNA (cytosine-5)-methyltransferase 1) is a component of [this complex].
  Evidence (PMID 12145218; Homo sapiens): We show that the human de novo enzymes hdnmt3a and hdnmt3b form complexes with the major maintenance enzyme hdnmt1 /in vivo co-expression of hdnmt1 and hdnmt3a or hdnmt3b leads to methylation spreading in the genome, suggesting co-operation between de novo and maintenance enzymes during dna methylation
- DNMT3A (DNA (cytosine-5)-methyltransferase 3A) is a component of [this complex].
  Evidence (PMID 12145218; Homo sapiens): We show that the human de novo enzymes hdnmt3a and hdnmt3b form complexes with the major maintenance enzyme hdnmt1 /in vivo co-expression of hdnmt1 and hdnmt3a or hdnmt3b leads to methylation spreading in the genome, suggesting co-operation between de novo and maintenance enzymes during dna methylation

Regulated entity: DNMT1/DNMT3A
Identifier: SIGNOR-C42
Members: DNMT1, DNMT3A